SGTA (small glutamine-rich tetratricopeptide repeat (TPR)-containing, alpha)
Signalling relations curated in SPIKE. Organism: Homo sapiens.

Interacts with: PTN (IP) [PMID 16169070, 16713569]; GPX7 (IP) [PMID 16189514, 16713569]; FTSJ1 (Y2H) [PMID 17145710, 17353931]; EFEMP1 (IP) [PMID 16189514, 16713569]; F11R (IP) [PMID 16189514]; SPP1 (IP) [PMID 16189514, 16713569]; SYT4 (IP) [PMID 16189514]; EFEMP2 (IP) [PMID 16189514, 16713569]; HLA-B (Y2H) [PMID 17145710, 17353931]; TMPO (IP) [PMID 16713569]; IKBKE (Y2H) [PMID 17145710, 17353931]; IGLC1 (IP) [PMID 16713569]; BAG6 (IP) [PMID 14667819, 16713569]; IGL (Y2H) [PMID 17145710]; C1QTNF1 (IP) [PMID 16189514, 16713569]; PFN2 (IP) [PMID 16169070]; SRGN (IP) [PMID 16189514, 16713569]; ZG16 (Y2H) [PMID 16189514]; SPPL2A (Y2H) [PMID 16189514]; HSP90AA1 (IP) [PMID 16189514]; NME3 (IP) [PMID 16189514, 16713569]